# yoyA to yobI operon

Organism: Bacillus subtilis 168
Source: SubtiWiki

Genes in order:
1. yoyA (BSU_18979): unknown
2. yobI (BSU_18970): unknown
